Text mining of the figure suggests these Homo sapiens genes: ATF4, E2F1, JUN, C2, MAX, TFEB, TFE3, OPTN

Caption: KEGG mitophagy pathway. Longitudinal blood intronic transcriptome profile of Parkinson’s disease mapped significantly to the mitophagy pathway. (A color version of this figure is available in the online journal.)Mapped genes are in red, green, or gray colors.
Paper: Longitudinal intronic RNA-Seq analysis of Parkinson’s disease patients reveals disease-specific nascent transcription. Sulev Koks, et al. Exp Biol Med (Maywood). 2022 Jun;247(11):945-957. PMC9189572, F11
Pathway figure: Longitudinal intronic RNA-Seq analysis of Parkinson’s disease patients reveals disease-specific nascent transcription
